Organism: Homo sapiens
Assembly: Heterotetramer

Components:
magnesium(2+) (CHEBI:18420), 2 copies
TOP6BL (Type 2 DNA topoisomerase 6 subunit B-like, UniProt Q8N6T0-1), 2 copies
SPO11 (Meiotic recombination protein SPO11, UniProt Q9Y5K1), 2 copies

Disease: Hydatidiform mole, recurrent, 4 (HYDM4, [OMIM:618432]): a mole that leads to abnormal pregnancies which result in non-embryonic development. A disorder characterized by excessive trophoblast development that produces a growing mass of tissue inside the uterus at the beginning of a pregnancy.
EC: 5.6.2.2
Evidence: biological system reconstruction evidence based on orthology evidence used in manual assertion (ECO:0005544)
References: PMID 35076393, PMID 40181639

Complex: SPO11 meiotic recombination initiation complex
Complex Portal accession: CPX-26657
Also called: CT35-C11orf80 complex; SPO11-TOP6BL complex; SPO11-TOPOVIBL complex; Topoisomerase complex; DNA Topoisomerase IV complex

Catalyzed by SPO11, the complex mediates DNA cleavage to generate double-strand breaks (DSBs) to initiate meiotic recombination. Complex promotes the relaxation of negative and positive supercoiled DNA and DNA decatenation through cleavage and ligation cycles. Mutations in SPO11 cause defects in meiotic recombination.

Properties: SPO11 plays a role in generating DSBs via its TOPRIM domain (IPR034136), which has two conserved motifs: 1) one is a conserved glutamate believed to act as a general base in strand joining, as well as a general acid in strand cleavage, and 2) the second is a motif containing two conserved aspartates (DxD) which may co-ordinate Mg2+, required for full catalytic function. Monomeric SPO11 is thought to bind DNA stably but catalytic activity is thought to require its dimerization.

Gene Ontology: DNA topoisomerase type II (double strand cut, ATP-hydrolyzing) activity (GO:0003918); meiotic DNA double-strand break formation (GO:0042138); chromosome (GO:0005694); DNA topoisomerase type II (double strand cut, ATP-hydrolyzing) complex (GO:0009330)